# 1-Methoxypyrene + Oxygen <=> 1-Methoxypyrene-6,7-oxide + H2O
KEGG reaction R09178

Equation:
1-Methoxypyrene + Oxygen <=> 1-Methoxypyrene-6,7-oxide + H2O

Compounds:
- H2O (C00001, H2O)
- Oxygen (C00007, O2)
- 1-Methoxypyrene (C18259, C17H12O)
- 1-Methoxypyrene-6,7-oxide (C18262, C17H12O2)

Substrate-product pairs:
- 1-Methoxypyrene / 1-Methoxypyrene-6,7-oxide (RC01445)

Pathways:
- Polycyclic aromatic hydrocarbon degradation (map00624)
- Microbial metabolism in diverse environments (map01120)

Enzymes:
- (EC 1.14.-.-)

Comment:
- 1-methoxypyrene 6,7-monooxygenase
